MNXR170504: beta-amyrin 6beta-monooxygenase

Reaction: beta-amyrin + reduced [NADPH--hemoprotein reductase] + O2 = oxidized [NADPH--hemoprotein reductase] + daturadiol + H2O
Not balanced or not checked.
Compounds:
- beta-amyrin (MNXM1077; chebi:10352), C30H50O, charge 0, SMILES CC1(C)CC[C@]2(C)CC[C@]3(C)C(=CC[C@@H]4[C@@]5(C)CC[C@H](O)C(C)(C)[C@@H]5CC[C@]43C)[C@@H]2C1
- reduced [NADPH--hemoprotein reductase] (MNXM1090405; rheaG:11964)
- O2 (MNXM735438; chebi:15379), O2, charge 0, SMILES O=O
- oxidized [NADPH--hemoprotein reductase] (MNXM1090406; rheaG:11965)
- daturadiol (MNXM745653; chebi:138955), C30H50O2, charge 0, SMILES CC1(C)CC[C@]2(C)CC[C@]3(C)C(=CC[C@@H]4[C@@]5(C)CC[C@H](O)C(C)(C)[C@@H]5[C@H](O)C[C@]43C)[C@@H]2C1
- H2O (WATER; mnx:WATER), H2O, charge 0, SMILES [H]O[H]
EC numbers: 1.14.14.64 (beta-amyrin 6beta-monooxygenase)

The same reaction in each source database:
- Rhea 55452: beta-amyrin + reduced [NADPH--hemoprotein reductase] + O2 = daturadiol + oxidized [NADPH--hemoprotein reductase] + H2O + H(+)
